MNXR178891: TRANS-RXNAVI-26524.ce.brachyexp.CPD-9056_CPD-9056

Reaction: PMF [side 1] + L-sorbosone 2,6-lactone [side 1] = PMF [side 2] + L-sorbosone 2,6-lactone [side 2]
Mass and charge balanced. Transport between compartments.
Compounds:
- PMF (MNXM01; mnx:PMF), H, charge 1, SMILES [H+]
- L-sorbosone 2,6-lactone (MNXM12066; metacycM:CPD-9056), C6H10O6, charge 0, SMILES O=CC1(O)OCC(O)C(O)C1O

The same reaction in each source database:
- ModelSEED rxn29605 (TRANS-RXNAVI-26524.ce.brachyexp.CPD-9056_CPD-9056): H+ [outside] + L-sorbosone 2,6-lactone [outside] = H+ [inside] + L-sorbosone 2,6-lactone [inside]
